Smad2 (MGI:MGI:108051)
GO-CAM causal activity model. Organism: Mus musculus.

Annotated activities:
- Smad2 has chromatin binding; input Afp [PMID 15657445]
- Smad2 has chromatin binding; input Mmp9 [PMID 16619037]
- Smad2 has double-stranded DNA binding [PMID 15282343]
- Smad2 has identical protein binding; input Smad2 [PMID 21724602]
- Smad2 acts causally upstream of or within insulin secretion (occurs in pancreas) [PMID 17849440]
- Smad2 acts causally upstream of or within mesoderm formation [PMID 15084457]
- Smad2 acts causally upstream of or within intracellular signal transduction (occurs in myoblast) [PMID 14749725]
- Smad2 acts causally upstream of or within anterior/posterior pattern specification [PMID 12842913]
- Smad2 acts causally upstream of or within negative regulation of gene expression [PMID 23152446]
- Smad2 acts causally upstream of or within positive regulation of gene expression [PMID 23152446]
- Smad2 acts causally upstream of or within SMAD protein signal transduction [PMID 16806156, PMID 23390484]
- Smad2 acts causally upstream of or within transforming growth factor beta receptor signaling pathway [PMID 11557747]
- Smad2 acts causally upstream of or within anterior/posterior pattern specification (occurs in epiblast) [PMID 9529255]
- Smad2 acts causally upstream of or within pattern specification process [PMID 17849440]
- Smad2 acts causally upstream of or within endoderm development [PMID 15183723]
- Smad2 acts causally upstream of or within embryonic pattern specification [PMID 15183723]
- Smad2 acts causally upstream of or within response to glucose [PMID 17849440]
- Smad2 acts causally upstream of or within cell fate commitment [PMID 12842913]
- Smad2 acts causally upstream of or within paraxial mesoderm morphogenesis [PMID 15084457]
- Smad2 acts causally upstream of or within pancreas development (results in development of pancreas) [PMID 17849440]
- Smad2 acts causally upstream of or within regulation of binding [PMID 15282343]
- Smad2 acts causally upstream of or within embryonic foregut morphogenesis [PMID 15183723]
- Smad2 acts causally upstream of or within transforming growth factor beta receptor signaling pathway (occurs in myoblast) [PMID 14749725]
- Smad2 acts causally upstream of or within heart development [PMID 17849440]
- Smad2 acts causally upstream of or within organ growth (occurs in embryo) [PMID 17849440]
- Smad2 acts causally upstream of or within protein phosphorylation [PMID 16806156]
- Smad2 acts causally upstream of or within endoderm formation [PMID 21822279]
- Smad2 acts causally upstream of or within lung development [PMID 17849440]
- Smad2 acts causally upstream of or within positive regulation of transcription by RNA polymerase II (input MGI:3616404) [PMID 17159989]
- Smad2 acts causally upstream of or within anterior/posterior pattern specification (occurs in extraembryonic visceral endoderm) [PMID 11418863]
- Smad2 acts causally upstream of or within pericardium development [PMID 15183723]
- Smad2 acts causally upstream of or within gastrulation [PMID 15183723]
- Smad2 acts causally upstream of or within in utero embryonic development [PMID 17849440]
- Smad2 acts causally upstream of or within positive regulation of transcription by RNA polymerase II (input Mixl1) [PMID 17568773]
- Smad2 acts causally upstream of or within positive regulation of transcription by RNA polymerase II [PMID 9702197]
- Smad2 acts causally upstream of or within positive regulation of DNA-templated transcription [PMID 15282343]
- Smad2 acts causally upstream of or within post-embryonic development [PMID 17849440]
- Smad2 acts causally upstream of or within embryonic cranial skeleton morphogenesis [PMID 15183723]
- Smad2 acts causally upstream of or within developmental growth [PMID 15183723]
- Smad2 has protein binding; input Eif4enif1 [PMID 14651998]
- Smad2 has protein binding; input Cited2 [PMID 16619037]
- Smad2 has protein binding; input Pex6 [PMID 14651998]
- Smad2 has protein binding; input Purb [PMID 15282343]
- Smad2 has protein binding; input Smad4 [PMID 21724602]
- Smad2 has protein binding; input Zc3h3 [PMID 16115198]
- Smad2 has protein binding; input Pknox1 [PMID 14764653]
- Smad2 has protein binding; input Zmym2 [PMID 14651998]
- Smad2 has protein binding; input Sf3b2 [PMID 14651998]
- Smad2 has protein binding; input Pbx1 [PMID 14764653]
- Smad2 has protein binding; input Foxh1 [PMID 9702197]
- Smad2 has protein binding; input Pura [PMID 15282343]
Other statements:
- Smad2 (located in nucleus (part of sensory neuron; part of trigeminal ganglion)) [PMID 21300867]
- Smad2 (part of transcription regulator complex) [PMID 9702197]